2 inosine + O2 = 2 5'-dehydroinosine + 2 H2O
Rhea reaction RHEA:23036

Left side:
- 2 x inosine: CHEBI:17596; formula C10H12N4O5, charge 0; SMILES OC[C@H]1O[C@@H](n2cnc3c(O)ncnc32)[C@H](O)[C@@H]1O
- O2 [dioxygen]: CHEBI:15379; formula O2, charge 0; SMILES O=O
Right side:
- 2 x 5'-dehydroinosine: CHEBI:27427; formula C10H10N4O5, charge 0; SMILES O=C[C@H]1O[C@@H](n2cnc3c(O)ncnc32)[C@H](O)[C@@H]1O
- 2 x H2O [water]: CHEBI:15377; formula H2O, charge 0; SMILES O
Reaction SMILES (left to right): OC[C@H]1O[C@@H](N2C=NC3=C(O)N=CN=C32)[C@H](O)[C@@H]1O.OC[C@H]1O[C@@H](N2C=NC3=C(O)N=CN=C32)[C@H](O)[C@@H]1O.O=O>>[H]C(=O)[C@H]1O[C@@H](N2C=NC3=C(O)N=CN=C32)[C@H](O)[C@@H]1O.[H]C(=O)[C@H]1O[C@@H](N2C=NC3=C(O)N=CN=C32)[C@H](O)[C@@H]1O.[H]O[H].[H]O[H]
Status: approved, chemically balanced.
Cross-references: KEGG R00055; MetaCyc RXN-7802
Comment: Published in: Hoshino, M., Isono, Y., Sudo, T. Production of a new enzyme, nucleoside oxidase, by Pseudomonas maltophilia LB-86 Agric. Biol. Chem. 53, 399-403 (1989) Isono, Y, Sudo, T., Hoshino, M. Purification and reaction of a new enzyme, nucleoside oxidase. Agric. Biol. Chem. 53:1663-1669 (1989) RHEA:23036 part of RHEA:28651
